tetanospasmin
organism not stated, Comparative Toxicogenomics Database, MeSH C035979

Tetanospasmin results in increased cleavage of protein:
- VAMP2 (PMID 20297730)

Effects on cell and tissue processes:
- [tetanospasmin results in increased cleavage of VAMP2 protein] which results in decreased chemical synaptic transmission, in Neurons (PMID 20297730)
